UDP-galactose biosynthesis (salvage pathway from galactose using UDP-glucose)

Organism: Mus musculus
Source: MouseCyc (gene list; steps from MetaCyc)

Identifier: GALACTMETAB-PWY
Synonyms: Leloir pathway
Pathway class: Galactose Degradation; Sugar Nucleotide Biosynthesis
Linked pathways: β-D-galactopyranose -> H+ [out] + D-galactopyranose [out] <=> H+ [in] + D-galactopyranose [in] -> lactose degradation III
Evidence in the reference record: experimental
References: PMID 19887636, 24363806, 8647345

Summary (from the reference record of this pathway):
The biological interconversion of galactose and glucose takes place only by way of the Leloir pathway and requires the three enzymes galactokinase, galactose-1-phosphate uridylyltransferase and UDP-glucose 4-epimerase.

The only biological importance of these enzymes appears to be to provide for the interconversion of galactosyl and glucosyl groups. galactose-1-epimerase also participates by producing the galactokinase substrate α-D-galactopyranose from its β-anomer [PMID 8647345]. The cycle requires an initial amount of UDP-α-D-glucose, which is produced by UTP—glucose-1-phosphate uridylyltransferase (EC 2.7.7.9).

Review: [PMID 8647345]

Steps:
1. β-D-galactopyranose => α-D-galactopyranose (EC 5.1.3.3; ALDOSE1EPIM-RXN)
2. α-D-galactopyranose + ATP => H+ + α-D-galactose 1-phosphate + ADP (EC 2.7.1.6; GALACTOKIN-RXN)
3. α-D-glucopyranose 1-phosphate + UTP + H+ <=> UDP-α-D-glucose + diphosphate (EC 2.7.7.64, 2.7.7.9; GLUC1PURIDYLTRANS-RXN)
4. UDP-α-D-glucose + α-D-galactose 1-phosphate => UDP-α-D-galactose + α-D-glucopyranose 1-phosphate (EC 2.7.7.12; GALACTURIDYLYLTRANS-RXN)
   follows step 5, 2
5. UDP-α-D-galactose <=> UDP-α-D-glucose (EC 5.1.3.2; UDPGLUCEPIM-RXN)

Genes (5): Galk1, Galk2, Galt, Gale, Ugp2
